Regulon: FadR regulon
Organism: Bacillus subtilis subsp. subtilis str. 168
Source: RegPrecise 3
Regulator type: Transcription factor
Regulation mode: repressor
Size: 12 genes in 5 operons
Method: comparative genomics reconstruction; positions are relative to the first gene's start codon
Biological process: Fatty acid degradation
Effector: Palmitoyl-CoA; Oleoyl-CoA
Regulator family: TetR
Regulator locus tag: BSU28550
Regulog: FadR - Bacillales

Regulated operons:
Operon fadN-fadA-fadE
  Site: ATGAATGACTATTCATTCAA at 39 (score 6.7)
  fadN (BSU32840): Enoyl-CoA hydratase (EC 4.2.1.17) / 3-hydroxyacyl-CoA dehydrogenase (EC 1.1.1.35)
  fadA (BSU32830): 3-ketoacyl-CoA thiolase (EC 2.3.1.16)
  fadE (BSU32820): Acyl-CoA dehydrogenase (EC 1.3.99.3)
Operon fadF-acdA
  Site: TTGACTGAACACTCATTCAT at -98 (score 6.3)
  fadF (BSU37180): Fe-S oxidoreductase
  acdA (BSU37170): Acyl-CoA dehydrogenase (EC 1.3.99.-)
Operon fadR-fadB-etfB-etfA
  Site: ATGAATGAATAGTCATTCAT at -44 (score 6.9)
  fadR (BSU28550): Transcriptional regulator of fatty acids degradation, TetR family
  fadB (BSU28540): Enoyl-CoA hydratase (EC 4.2.1.17)
  etfB (BSU28530): Electron transfer flavoprotein, beta subunit
  etfA (BSU28520): Electron transfer flavoprotein, alpha subunit
Operon lcfB
  Site: ATGAATGACTATTCATTCAC at -35 (score 6.5)
  lcfB (BSU10270): Long-chain-fatty-acid--CoA ligase (EC 6.2.1.3)
Operon ykuF-fadG
  Site: TTGAATGAATAATCATTCAC at -36 (score 6.4)
  ykuF (BSU14060): 2,4-dienoyl-CoA reductase, mitochondrial precursor (EC 1.3.1.34)
  fadG (BSU14071): hypothetical protein
